MCAT (Homo sapiens): relations recorded in Recon X
These relations were computed from reaction records, so a cited paper may support only one of the underlying steps.

MCAT catalyses a step that follows the step catalysed by ACAA2 [PMID 7649996, 7775433, 7923814, 9469587, 9568246, 9819701 and 7 more]; ACACB [PMID 10677481, 12882974]; ACAT1 [PMID 676035, 12882974]; ACOT2 [PMID 9153233, 10092594, 10578051, 10817395, 10944470, 11013297 and 5 more]; ACOT7 [PMID 9153233, 10092594, 10578051, 10817395, 10944470, 11013297 and 5 more]; ACSL1 [PMID 9784915, 10479480, 10675551, 11707336, 12882974]; ACSL3 [PMID 9784915, 10479480, 10675551, 11707336, 12882974]; ACSL4 [PMID 9784915, 10479480, 10675551, 11707336, 12882974]; ACSL5 [PMID 9784915, 10479480, 10675551, 11707336, 12882974]; ADH1A [PMID 12882974]; ADH1B [PMID 12882974]; ADH1C [PMID 12882974]; ADH4 [PMID 12882974]; ADH5 [PMID 12882974]; ADH6 [PMID 12882974]; ADH7 [PMID 12882974]; ALAS1 [PMID 2263504, 12882974]; ALAS2 [PMID 2263504, 12882974]; BCKDHB [PMID 2699399, 9665099, 12882974]; CPT2 [PMID 12882974]; CRAT [PMID 3759988, 11257506, 12882974]; CS [PMID 9933076, 12882974, 16006620]; ECHS1 [PMID 8188708, 11580916, 12882974]; ENPP1 [PMID 1121274, 1679347, 3194209, 6378901, 8241273, 12882974]; ENTPD1 [PMID 7592562, 11923312, 11994049, 12882974, 13163064, 15893380].
MCAT catalyses a step that follows the step catalysed by ENTPD3 [PMID 7592562, 11923312, 11994049, 12882974, 13163064, 15893380]; ENTPD8 [PMID 7592562, 11923312, 11994049, 12882974, 13163064, 15893380]; GCAT [PMID 2263504, 10712613, 12882974]; GLYAT [PMID 657530, 3707752, 10079066, 10903396, 11406611, 12882974]; HADHB [PMID 7649996, 7775433, 7923814, 9469587, 9568246, 9819701 and 7 more]; HMGCS2 [PMID 7893153, 12882974]; MCCC1 [PMID 7059658, 12882974]; MCCC2 [PMID 7059658, 12882974]; NAGS [PMID 7126172, 8898873, 12459178, 12594532, 12882974]; PANK1 [PMID 1121274, 1679347, 3194209, 6378901, 8241273, 12882974]; PANK2 [PMID 1121274, 1679347, 3194209, 6378901, 8241273, 12882974]; PANK3 [PMID 1121274, 1679347, 3194209, 6378901, 8241273, 12882974]; PANK4 [PMID 1121274, 1679347, 3194209, 6378901, 8241273, 12882974]; SCD [PMID 8076640, 9620315, 12882974]; SCD5 [PMID 8076640, 9620315, 12882974]; SCP2 [PMID 10706581, 12882974]; SDS [PMID 34392, 6151837, 7696329, 11322891, 12545200, 12882974 and 1 more]; SLC25A16 [PMID 12882974, 14598172]; SPR [PMID 1735445, 1988962, 2355017, 6361812, 7892212, 12882974]; SUCLA2 [PMID 9765291, 12882974, 13783048]; SUCLG1 [PMID 9765291, 12882974, 13783048]; SUCLG2 [PMID 9765291, 12882974, 13783048]; TUBA8 [PMID 8188708, 11580916, 12882974].
MCAT catalyses a step that precedes the step catalysed by ACAA2 [PMID 7649996, 7775433, 7923814, 9469587, 9568246, 9819701 and 9 more]; ACADM [PMID 2565344, 3035565, 9819701, 12882974, 20195903, 20490924]; ACADS [PMID 2565344, 3035565, 12882974, 20195903, 20490924]; ACADVL [PMID 12882974, 20195903, 20490924]; ACAT1 [PMID 676035, 3709573, 12882974, 17371050]; ACOT2 [PMID 9153233, 10092594, 10578051, 10817395, 10944470, 11013297 and 5 more]; ACOT7 [PMID 9153233, 10092594, 10578051, 10817395, 10944470, 11013297 and 5 more]; ACSL1 [PMID 9784915, 10479480, 10675551, 11707336, 12882974]; ACSL3 [PMID 9784915, 10479480, 10675551, 11707336, 12882974]; ACSL4 [PMID 9784915, 10479480, 10675551, 11707336, 12882974]; ACSL5 [PMID 9784915, 10479480, 10675551, 11707336, 12882974]; ACSM1 [PMID 3297476, 10434065, 11470804, 12616642, 12882974]; ACSS1 [PMID 4326157, 11150295, 12882974, 16788062, 17762044]; ADH1A [PMID 12882974]; ADH1B [PMID 12882974]; ADH1C [PMID 12882974]; ADH4 [PMID 12882974]; ADH5 [PMID 12882974]; ADH6 [PMID 12882974]; ADH7 [PMID 12882974]; ALDH6A1 [PMID 1527093, 6418146, 10947204, 12882974]; BCKDHA [PMID 1429740, 2188967, 2914958, 7918575, 10745006, 11839747 and 2 more]; BCKDHB [PMID 1429740, 2188967, 2699399, 2914958, 7918575, 9665099 and 4 more]; CPT2 [PMID 1528846, 1988962, 7711730, 11274214, 12882974]; CRAT [PMID 3759988, 11257506, 12882974].
MCAT catalyses a step that precedes the step catalysed by DBT [PMID 1429740, 2188967, 2914958, 7918575, 10745006, 11839747 and 2 more]; DLD [PMID 1429740, 1542694, 2188967, 2914958, 3174635, 7918575 and 13 more]; DLST [PMID 1542694, 2188967, 8076640, 9727038, 11752427, 12882974 and 3 more]; ECHS1 [PMID 12882974, 20195903, 20490924]; ENPP1 [PMID 1121274, 1679347, 3194209, 6378901, 8241273, 12882974]; ENTPD1 [PMID 7592562, 12882974]; ENTPD3 [PMID 7592562, 12882974]; ENTPD8 [PMID 7592562, 12882974]; GCAT [PMID 3536927, 10712613, 12882974]; GLYAT [PMID 657530, 3707752, 10079066, 10903396, 11406611, 12882974]; GMPS [PMID 4073493, 12882974]; HADH [PMID 12882974, 20195903, 20490924]; HADHB [PMID 1550553, 7649996, 7775433, 7923814, 9469587, 9568246 and 10 more]; MCCC1 [PMID 7059658, 12882974]; MCCC2 [PMID 7059658, 12882974]; MLYCD [PMID 12123667, 12882974, 12955715]; NAGS [PMID 7126172, 8898873, 12459178, 12594532, 12882974]; OGDH [PMID 1542694, 8076640, 12882974, 30929736, 33684457]; PANK1 [PMID 1121274, 1679347, 3194209, 6378901, 8241273, 12882974]; PANK2 [PMID 1121274, 1679347, 3194209, 6378901, 8241273, 12882974]; PANK3 [PMID 1121274, 1679347, 3194209, 6378901, 8241273, 12882974]; PANK4 [PMID 1121274, 1679347, 3194209, 6378901, 8241273, 12882974]; PDHA1 [PMID 3174635, 9045657, 12372595, 12882974, 16049940, 16436377]; PDHA2 [PMID 3174635, 9045657, 12372595, 12882974, 16049940, 16436377]; PDHB [PMID 3174635, 9045657, 12372595, 12882974, 16049940, 16436377].
MCAT catalyses a step that precedes the step catalysed by PDHX [PMID 1542694, 3174635, 9045657, 12372595, 12882974, 16049940 and 1 more]; SCD [PMID 8076640, 9620315, 12882974]; SCD5 [PMID 8076640, 9620315, 12882974]; SCP2 [PMID 10706581, 12882974]; SLC25A16 [PMID 12882974, 14598172]; SPR [PMID 1735445, 1988962, 2355017, 6361812, 7892212, 12882974]; SUCLA2 [PMID 9765291, 12882974, 13783048]; SUCLG1 [PMID 9765291, 12882974, 13783048]; SUCLG2 [PMID 9765291, 12882974, 13783048].
MCAT controls consumption of carboxyacetyl-[acyl-carrier protein] [PMID 12882974]; coenzyme A(4-) [PMID 12882974]; holo-[acyl-carrier protein] [PMID 12882974]; malonyl-CoA(5-) [PMID 12882974].
MCAT controls production of carboxyacetyl-[acyl-carrier protein] [PMID 12882974]; coenzyme A(4-) [PMID 12882974]; holo-[acyl-carrier protein] [PMID 12882974]; malonyl-CoA(5-) [PMID 12882974].